Pgr (MGI:MGI:97567)
Organism: Mus musculus
Type: Gene Ontology causal activity model

Annotated activities:
- Pgr has ATPase binding [PMID 12058073]
- Pgr has DNA-binding transcription activator activity, RNA polymerase II-specific; input Rhox8; occurs in granulosa cell [PMID 23536368]
- Pgr acts causally upstream of or within lung alveolus development [PMID 24190884]
- Pgr acts causally upstream of or within paracrine signaling [PMID 24190884]
- Pgr acts causally upstream of or within epithelial cell maturation (occurs in mammary gland epithelium; results in maturation of glandular secretory epithelial cell) [PMID 14765981]
- Pgr acts causally upstream of or within progesterone receptor signaling pathway [PMID 16176985]
- Pgr acts causally upstream of or within regulation of epithelial cell proliferation [PMID 12897242]
- Pgr acts causally upstream of or within ovulation from ovarian follicle [PMID 12897242]
- Pgr acts causally upstream of or within epithelial cell maturation (occurs in mammary gland epithelium; results in maturation of peptide hormone secreting cell) [PMID 14765981]
- Pgr acts causally upstream of or within regulation of DNA-templated transcription [PMID 14681235]
- Pgr acts causally upstream of or within tertiary branching involved in mammary gland duct morphogenesis [PMID 10733525]
- Pgr acts causally upstream of or within mammary gland development (results in development of mammary gland epithelium) [PMID 14765981]
- Pgr acts causally upstream of or within positive regulation of DNA-templated transcription (occurs in granulosa cell; input Rhox8) [PMID 23536368]
- Pgr acts causally upstream of or within mammary gland development [PMID 12897242]
- Pgr has nuclear receptor activity [PMID 14681235]
- Pgr has nuclear steroid receptor activity [PMID 16176985]
- Pgr has transcription cis-regulatory region binding; input Rhox8; occurs in granulosa cell [PMID 23536368]
Other statements:
- Pgr (located in chromatin) [PMID 23536368]
- Pgr (located in nucleus) [PMID 14681235]